Possible Homo sapiens genes, matched automatically to the figure's text: TLR4, TLR5, MPL, TIRAP, MYD88, IRF3, HP, NLRC4, TLR9, IRAK1, TRAF6, IRF7

Caption: Schematic of representative bacterial-origin immunostimulants signaling pathway. (A) LPS and MPL interact with TLR4, recruiting its downstream adaptors. LPS induced both the MyD88-dependent and MyD88-independent signaling pathways, responsible for proinflammatory cytokine expression and Type I interferons, respectively. MPL activated the MyD88-independent signaling mediating the induction of Type I interferons. (B) The signaling cascade induction by flagellin can be through MyD88-dependent and MyD88-independent pathways. Flagellin activates the dimerization of TLR5 and then recruited MyD88 binding to the cytoplasmic portion of TLR5. The interaction leads to the activation of NF-κB signaling, inducing many downstream inflammatory-related genes expression. Meanwhile, TLR5 can form heteromeric complexes with TLR4 induced with flagellin, which lead to the activation of MyD88-independent signaling and production of NO. (C) Cytoplasmic flagellin activates caspase-1 and secretion of IL-1β via NLRC4/NAIP5-dependent inflammasome pathway. (D) CpG-ODN interacts with TLR9 in the endosome and recruits MyD88 and the downstream molecules, which activates either NF-κB or IRF7 according to the type of endosomes. The activation of NF-κB is responsible for the production of pro-inflammatory cytokines, like IL-1, IL-6, IL-12, and TNF-α, while the activation of IRF-7 is responsible for the expression of type I interferons. LPS, lipopolysaccharide; MPL, monophosphoryl lipid A; TLR, Toll-like receptors; MyD88, myeloid differentiation 88; NO, nitric oxide; IL, interleukin; NLRC4, Nod-like receptor protein 4; NAIP5, Nucleotide-binding domain leucine-rich repeat family, apoptosis inhibitory protein 5; CpG-ODN, CpG Oligodeoxynucleotides; IRF7, Interferon regulatory factor 7; TNF, tumor necrosis factor
Paper: Exploiting bacterial-origin immunostimulants for improved vaccination and immunotherapy: current insights and future directions. Guangyu Wang, et al. Cell Biosci. 2024;14(NA). PMC10874560, F3
Pathway figure: Representative bacterial-origin immunostimulants signaling pathway
